Category: transmembrane (part 1 of 2)
Organism: Homo sapiens
Source: UniProt_location, locational category of intercellular communication

Members (5179):
- , 113, A3GALT2, A4GALT, A4GNT, AADAC, AADACL4, AATK, ABCA1, ABCA10, ABCA12, ABCA13, ABCA2, ABCA3, ABCA4, ABCA5, ABCA6, ABCA7, ABCA8, ABCA9, ABCB1, ABCB10, ABCB11, ABCB4, ABCB5, ABCB6, ABCB7, ABCB8, ABCB9, ABCC1, ABCC10, ABCC11, ABCC12, ABCC2, ABCC3, ABCC4, ABCC5, ABCC6, ABCC8, ABCC9, ABCD1, ABCD2, ABCD3, ABCD4, ABCG1, ABCG2, ABCG4, ABCG5, ABCG8, ABHD1
- ABHD12, ABHD13, ABHD14A, ABHD16A, ABHD2, ABHD3, ABHD6, ABO, ABTB3, ACBD5, ACE, ACE2, ACER1, ACER2, ACER3, ACKR1, ACKR2, ACKR3, ACKR4, ACP2, ACP3, ACP4, ACSL1, ACSL3, ACSL4, ACSL5, ACSL6, ACVR1, ACVR1B, ACVR1C, ACVR2A, ACVR2B, ACVRL1, ADAM10, ADAM11, ADAM12, ADAM15, ADAM17, ADAM18, ADAM19, ADAM2, ADAM20, ADAM21, ADAM22, ADAM23, ADAM28, ADAM29, ADAM30, ADAM32, ADAM33
- ADAM7, ADAM8, ADAM9, ADCK2, ADCK5, ADCY1, ADCY2, ADCY3, ADCY4, ADCY5, ADCY6, ADCY7, ADCY8, ADCY9, ADCYAP1R1, ADGRA1, ADGRA2, ADGRA3, ADGRB1, ADGRB2, ADGRB3, ADGRD1, ADGRD2, ADGRE1, ADGRE2, ADGRE3, ADGRE4P, ADGRE5, ADGRF1, ADGRF2P, ADGRF3, ADGRF4, ADGRF5, ADGRG1, ADGRG2, ADGRG3, ADGRG4, ADGRG5, ADGRG6, ADGRG7, ADGRL1, ADGRL2, ADGRL3, ADGRL4, ADGRV1, ADIG, ADIPOR1, ADIPOR2, ADORA1, ADORA2A
- ADORA2B, ADORA3, ADRA1A, ADRA1B, ADRA1D, ADRA2A, ADRA2B, ADRA2C, ADRB1, ADRB2, ADRB3, ADTRP, AFG3L2, AGER, AGMO, AGPAT1, AGPAT2, AGPAT3, AGPAT4, AGPAT5, AGTR1, AGTR2, AGTRAP, AIG1, AJAP1, ALCAM, ALDH3A2, ALG1, ALG10, ALG10B, ALG11, ALG12, ALG14, ALG2, ALG3, ALG5, ALG6, ALG8, ALG9, ALK, ALOX5AP, AMFR, AMHR2, AMIGO1, AMIGO2, AMIGO3, AMN, ANKAR, ANKH, ANKLE2
- ANKRD46, ANO1, ANO10, ANO2, ANO3, ANO4, ANO5, ANO6, ANO7, ANO8, ANO9, ANPEP, ANTKMT, ANTXR1, ANTXR2, ANTXRL, AOC2, AOC3, APCDD1, APCDD1L, APH1A, APH1B, APLP1, APLP2, APMAP, APOLD1, APOO, APOOL, APP, APRG1, AQP1, AQP10, AQP11, AQP12A, AQP12B, AQP2, AQP3, AQP4, AQP5, AQP6, AQP7, AQP7B, AQP8, AQP9, ARB2BP, AREG, ARFGEF3, ARIH2OS, ARL6IP1, ARL6IP5
- ARL6IP6, ARLN, ARMC10, ARMCX1, ARMCX2, ARMCX3, ARMCX4, ARMCX6, ARMH3, ARMH4, ARSH, ARV1, ASAH2, ASGR1, ASGR2, ASIC1, ASIC2, ASIC3, ASIC4, ASIC5, ASPH, ASPHD1, ASPHD2, ASPRV1, ASTN1, ASTN2, ATAD1, ATAD3A, ATF6, ATF6B, ATG9A, ATG9B, ATL1, ATL2, ATL3, ATP10A, ATP10B, ATP10D, ATP11A, ATP11B, ATP11C, ATP12A, ATP13A1, ATP13A2, ATP13A3, ATP13A4, ATP13A5, ATP1A1, ATP1A2, ATP1A3
- ATP1A4, ATP1B1, ATP1B2, ATP1B3, ATP1B4, ATP2A1, ATP2A2, ATP2A3, ATP2B1, ATP2B2, ATP2B3, ATP2B4, ATP2C1, ATP2C2, ATP4A, ATP4B, ATP5MC1, ATP5MC2, ATP5MC3, ATP5MF, ATP5MJ, ATP5MK, ATP6AP1, ATP6AP1L, ATP6AP2, ATP6V0A1, ATP6V0A2, ATP6V0A4, ATP6V0B, ATP6V0C, ATP6V0E1, ATP6V0E2, ATP7A, ATP7B, ATP8A1, ATP8A2, ATP8B1, ATP8B2, ATP8B3, ATP8B4, ATP9A, ATP9B, ATPSCKMT, ATRAID, ATRN, ATRNL1, AVL9, AVPR1A, AVPR1B, AVPR2
- AWAT1, AWAT2, AXL, B3GALNT1, B3GALNT2, B3GALT1, B3GALT2, B3GALT4, B3GALT5, B3GALT6, B3GALT9, B3GAT1, B3GAT2, B3GAT3, B3GLCT, B3GNT2, B3GNT3, B3GNT4, B3GNT5, B3GNT6, B3GNT7, B3GNT8, B3GNT9, B4GALNT1, B4GALNT2, B4GALNT3, B4GALNT4, B4GALT1, B4GALT2, B4GALT3, B4GALT4, B4GALT5, B4GALT6, B4GALT7, B4GAT1, BACE1, BACE2, BAK1, BAMBI, BAX, BCAM, BCAP29, BCAP31, BCL2, BCL2L1, BCL2L13, BCS1L, BDKRB1, BDKRB2, BEAN1
- BEST1, BEST2, BEST3, BEST4, BET1, BET1L, BFAR, BIK, BLCAP, BLTP1, BMPR1A, BMPR1B, BMPR2, BNIP1, BNIP3, BNIP3L, BOC, BOK, BPNT2, BRI3, BRI3BP, BRICD5, BRS3, BSCL2, BSND, BST2, BTC, BTLA, BTN1A1, BTN2A1, BTN2A2, BTN2A3P, BTN3A1, BTN3A2, BTN3A3, BTNL10P, BTNL2, BTNL3, BTNL8, BTNL9, C10orf105, C11orf24, C11orf87, C14orf132, C16orf54, C17orf78, C18orf15, C19orf12, C19orf18, C1GALT1
- C1GALT1C1, C1GALT1C1L, C1orf115, C1orf159, C1orf162, C1orf185, C1orf210, C1orf43, C20orf141, C2CD2, C2CD2L, C2orf74, C2orf92, C3AR1, C3orf18, C3orf20, C3orf33, C3orf80, C5AR1, C5AR2, C6, C6orf50, C6orf89, C8A, C8B, C9, C9orf57, CA12, CA14, CA9, CABP7, CACFD1, CACHD1, CACNA1A, CACNA1B, CACNA1C, CACNA1D, CACNA1E, CACNA1F, CACNA1G, CACNA1H, CACNA1I, CACNA1S, CACNA2D1, CACNA2D2, CACNA2D3, CACNA2D4, CACNG1, CACNG2, CACNG3
- CACNG4, CACNG5, CACNG6, CACNG7, CACNG8, CADM1, CADM2, CADM3, CADM4, CALCR, CALCRL, CALHM1, CALHM2, CALHM3, CALHM4, CALHM5, CALHM6, CALN1, CALY, CAMLG, CANT1, CANX, CASD1, CASR, CATSPER1, CATSPER2, CATSPER3, CATSPER4, CATSPERB, CATSPERD, CATSPERE, CATSPERG, CBARP, CCDC107, CCDC136, CCDC163, CCDC167, CCDC168, CCDC188, CCDC25, CCDC47, CCDC51, CCDC90B, CCKAR, CCKBR, CCPG1, CCR1, CCR10, CCR2, CCR3
- CCR4, CCR5, CCR6, CCR7, CCR8, CCR9, CCRL2, CD101, CD151, CD163, CD163L1, CD164, CD164L2, CD180, CD19, CD1A, CD1B, CD1C, CD1D, CD1E, CD2, CD200, CD200R1, CD200R1L, CD207, CD209, CD22, CD226, CD244, CD247, CD248, CD27, CD274, CD276, CD28, CD300A, CD300C, CD300E, CD300H, CD300LB, CD300LD, CD300LF, CD300LG, CD302, CD320, CD33, CD34, CD36, CD37, CD38
- CD3D, CD3E, CD3G, CD4, CD40, CD40LG, CD44, CD46, CD47, CD5, CD53, CD55, CD58, CD6, CD63, CD68, CD69, CD7, CD70, CD72, CD74, CD79A, CD79B, CD80, CD81, CD82, CD83, CD84, CD86, CD8A, CD8B, CD8B2, CD9, CD93, CD96, CD99, CD99L2, CDAN1, CDC14C, CDCP1, CDCP2, CDH1, CDH10, CDH11, CDH12, CDH15, CDH16, CDH17, CDH18, CDH19
- CDH2, CDH20, CDH22, CDH23, CDH24, CDH26, CDH3, CDH4, CDH5, CDH6, CDH7, CDH8, CDH9, CDHR1, CDHR2, CDHR3, CDHR4, CDHR5, CDIPT, CDKAL1, CDON, CDRT15L2, CDS1, CDS2, CEACAM1, CEACAM19, CEACAM20, CEACAM21, CEACAM3, CEACAM4, CEBPZOS, CELSR1, CELSR2, CELSR3, CEMIP2, CEND1, CEPT1, CERS1, CERS2, CERS3, CERS4, CERS5, CERS6, CFAP65, CFAP95, CFTR, CH25H, CHL1, CHODL, CHPF
- CHPF2, CHPT1, CHRFAM7A, CHRM1, CHRM2, CHRM3, CHRM4, CHRM5, CHRNA1, CHRNA10, CHRNA2, CHRNA3, CHRNA4, CHRNA5, CHRNA6, CHRNA7, CHRNA9, CHRNB1, CHRNB2, CHRNB3, CHRNB4, CHRND, CHRNE, CHRNG, CHST1, CHST10, CHST11, CHST12, CHST13, CHST14, CHST15, CHST2, CHST3, CHST4, CHST5, CHST6, CHST7, CHST8, CHST9, CHSY1, CHSY3, CIROP, CISD1, CISD2, CIST1, CKAP4, CKLF, CLCA2, CLCA4, CLCC1
- CLCN1, CLCN2, CLCN3, CLCN4, CLCN5, CLCN6, CLCN7, CLCNKA, CLCNKB, CLDN1, CLDN10, CLDN11, CLDN12, CLDN14, CLDN15, CLDN16, CLDN17, CLDN18, CLDN19, CLDN2, CLDN20, CLDN22, CLDN23, CLDN24, CLDN25, CLDN3, CLDN34, CLDN4, CLDN5, CLDN6, CLDN7, CLDN8, CLDN9, CLDND1, CLDND2, CLEC10A, CLEC12A, CLEC12B, CLEC14A, CLEC17A, CLEC1A, CLEC1B, CLEC2A, CLEC2B, CLEC2D, CLEC2L, CLEC4A, CLEC4C, CLEC4D, CLEC4E
- CLEC4F, CLEC4G, CLEC4M, CLEC5A, CLEC6A, CLEC7A, CLEC9A, CLECL1P, CLGN, CLIC1, CLIC2, CLIC3, CLIC4, CLIC5, CLIC6, CLMN, CLMP, CLN3, CLN5, CLN6, CLN8, CLPTM1, CLPTM1L, CLRN1, CLRN2, CLRN3, CLSTN1, CLSTN2, CLSTN3, CLTRN, CMKLR1, CMKLR2, CMTM1, CMTM2, CMTM3, CMTM4, CMTM5, CMTM6, CMTM7, CMTM8, CNEP1R1, CNGA1, CNGA2, CNGA3, CNGA4, CNGB1, CNGB3, CNIH1, CNIH2, CNIH3
- CNIH4, CNNM1, CNNM2, CNNM3, CNNM4, CNPPD1, CNR1, CNR2, CNST, CNTNAP1, CNTNAP2, CNTNAP3, CNTNAP3B, CNTNAP4, CNTNAP5, COA1, COA3, COL13A1, COL17A1, COL23A1, COL25A1, COLCA1, COLEC12, COMT, COMTD1, COQ2, COQ8A, COQ8B, CORIN, COX10, COX11, COX14, COX15, COX16, COX18, COX20, COX4I1, COX4I2, COX6A1, COX6A2, COX6C, COX7A1, COX7A2, COX7A2L, COX7B, COX7B2, COX7C, COX8A, COX8C, CPD
- CPLANE1, CPT1A, CPT1B, CPT1C, CR1, CR2, CRB1, CRB2, CRB3, CREB3, CREB3L1, CREB3L2, CREB3L3, CREB3L4, CRELD1, CRHR1, CRHR2, CRIM1, CRLF2, CRLS1, CRTAM, CSF1, CSF1R, CSF2RA, CSF2RB, CSF3R, CSGALNACT1, CSGALNACT2, CSMD1, CSMD2, CSMD3, CSPG4, CSPG5, CT83, CTAGE1, CTAGE15, CTAGE4, CTAGE6, CTAGE8, CTAGE9, CTDNEP1, CTLA4, CTNS, CTXN1, CTXN2, CTXN3, CTXND1, CTXND2, CUX1, CUZD1
- CWH43, CX3CL1, CX3CR1, CXADR, CXCL16, CXCR1, CXCR2, CXCR3, CXCR4, CXCR5, CXCR6, CXorf1, CXorf66, CYB561, CYB561A3, CYB561D1, CYB561D2, CYB5A, CYB5R1, CYBA, CYBB, CYBC1, CYBRD1, CYC1, CYP19A1, CYP20A1, CYP26C1, CYP2D7, CYP2U1, CYP39A1, CYP3A4, CYP46A1, CYP4F11, CYP4F22, CYP4F3, CYP4F8, CYP4V2, CYP4X1, CYP4Z1, CYP4Z2P, CYP51A1, CYP7A1, CYP7B1, CYP8B1, CYSLTR1, CYSLTR2, CYSTM1, CYYR1, DAD1, DAG1
- DAGLA, DAGLB, DBH, DCAF17, DCBLD1, DCBLD2, DCC, DCD, DCHS1, DCHS2, DCST1, DCST2, DCSTAMP, DCT, DDOST, DDR1, DDR2, DDRGK1, DEGS1, DEGS2, DENND5B, DERL1, DERL2, DERL3, DGAT1, DGAT2, DGAT2L6, DGCR2, DGKE, DHCR24, DHCR7, DHODH, DHRS3, DHRS7B, DIO1, DIO2, DIO3, DIPK1A, DIPK1B, DIPK1C, DISP1, DISP2, DISP3, DLK1, DLK2, DLL1, DLL3, DLL4, DMAC1, DMPK
- DNAJB12, DNAJB14, DNAJC1, DNAJC14, DNAJC15, DNAJC16, DNAJC18, DNAJC19, DNAJC22, DNAJC25, DNAJC30, DNAJC4, DNER, DOLK, DOLPP1, DPAGT1, DPM2, DPM3, DPP10, DPP6, DPY19L1, DPY19L2, DPY19L2P1, DPY19L2P2, DPY19L3, DPY19L4, DRAM1, DRAM2, DRD1, DRD2, DRD3, DRD4, DRD5, DSC1, DSC2, DSC3, DSCAM, DSCAML1, DSE, DSEL, DSG1, DSG2, DSG3, DSG4, DUOX1, DUOX2, DUOXA1, DUOXA2, DYNAP, DYSF
- EBAG9, EBP, EBPL, ECE1, ECE2, ECEL1, ECSCR, EDA, EDA2R, EDAR, EDEM1, EDNRA, EDNRB, EEF1AKMT4-ECE2, EFNB1, EFNB2, EFNB3, EGF, EGFR, EI24, EIF2AK3, ELAPOR1, ELAPOR2, ELFN1, ELFN2, ELOVL1, ELOVL2, ELOVL3, ELOVL4, ELOVL5, ELOVL6, ELOVL7, EMB, EMC1, EMC10, EMC3, EMC4, EMC6, EMC7, EMCN, EMD, EMP1, EMP2, EMP3, ENG, ENPEP, ENPP1, ENPP3, ENPP4, ENPP5
- ENPP7, ENTPD1, ENTPD2, ENTPD3, ENTPD4, ENTPD6, ENTPD7, ENTPD8, ENTREP1, ENTREP2, ENTREP3, EPCAM, EPGN, EPHA1, EPHA10, EPHA2, EPHA3, EPHA4, EPHA5, EPHA6, EPHA7, EPHA8, EPHB1, EPHB2, EPHB3, EPHB4, EPHB6, EPHX1, EPHX3, EPHX4, EPOR, EQTN, ERAP1, ERAP2, ERBB2, ERBB3, ERBB4, EREG, ERG28, ERGIC1, ERGIC2, ERGIC3, ERLIN1, ERLIN2, ERLN, ERMAP, ERMARD, ERMP1, ERN1, ERN2
- ERVFC1, ERVK-18, ERVK-19, ERVK-21, ERVK-24, ERVK-25, ERVK-6, ERVK-7, ERVK-8, ERVK-9, ERVK13-1, ERVMER34-1, ERVPABLB-1, ERVS71-1, ERVV-1, ERVV-2, ESAM, ESYT1, ESYT2, ESYT3, EVA1A, EVA1B, EVA1C, EVC, EVC2, EVI2A, EVI2B, EXD2, EXT1, EXT2, EXTL1, EXTL2, EXTL3, F11R, F2R, F2RL1, F2RL2, F2RL3, F3, FA2H, FAAH, FAAH2, FADS1, FADS2, FADS2B, FADS3, FADS6, FAIM2, FAM118A, FAM151A
- FAM156A, FAM162A, FAM162B, FAM163A, FAM163B, FAM168B, FAM171A1, FAM171A2, FAM171B, FAM174A, FAM174B, FAM174C, FAM187A, FAM187B, FAM200A, FAM209A, FAM209B, FAM20B, FAM20C, FAM210A, FAM210B, FAM234A, FAM234B, FAM241A, FAM241B, FAM87A, FAM8A1, FAP, FAR1, FAR2, FAS, FASLG, FAT1, FAT2, FAT3, FAT4, FATE1, FAXC, FAXDC2, FBXW7-AS1, FCAMR, FCAR, FCER1A, FCER1G, FCER2, FCGR1A, FCGR1BP, FCGR2A, FCGR2B, FCGR2C
- FCGR3A, FCGRT, FCMR, FCRL1, FCRL2, FCRL3, FCRL4, FCRL5, FCRL6, FDFT1, FER1L5, FER1L6, FFAR1, FFAR2, FFAR3, FFAR4, FGFR1, FGFR2, FGFR3, FGFR4, FGFRL1, FIBCD1, FICD, FIMP, FIS1, FITM1, FITM2, FKBP11, FKBP8, FKRP, FKTN, FLRT1, FLRT2, FLRT3, FLT1, FLT3, FLT3LG, FLT4, FLVCR1, FLVCR2, FMO1, FMO2, FMO3, FMO4, FMO6P, FMR1NB, FNDC10, FNDC3A, FNDC3B, FNDC4
- FNDC5, FNDC9, FOLH1, FOXRED1, FPR1, FPR2, FPR3, FRAS1, FREM2, FREY1, FRMD3, FRMD5, FRRS1, FSHR, FUNDC1, FUNDC2, FURIN, FUT1, FUT10, FUT11, FUT2, FUT3, FUT4, FUT5, FUT6, FUT7, FUT8, FUT9, FXYD1, FXYD2, FXYD3, FXYD4, FXYD5, FXYD6, FXYD6P3, FXYD7, FZD1, FZD10, FZD2, FZD3, FZD4, FZD5, FZD6, FZD7, FZD8, FZD9, G6PC1, G6PC2, G6PC3, GABBR1
- GABBR2, GABRA1, GABRA2, GABRA3, GABRA4, GABRA5, GABRA6, GABRB1, GABRB2, GABRB3, GABRD, GABRE, GABRG1, GABRG2, GABRG3, GABRP, GABRQ, GABRR1, GABRR2, GABRR3, GAFA1, GAL3ST1, GAL3ST2, GAL3ST3, GAL3ST4, GALNT1, GALNT10, GALNT11, GALNT12, GALNT13, GALNT14, GALNT15, GALNT16, GALNT17, GALNT18, GALNT2, GALNT3, GALNT4, GALNT5, GALNT6, GALNT7, GALNT8, GALNT9, GALNTL5, GALNTL6, GALR1, GALR2, GALR3, GAPT, GASK1B
- GBGT1, GCGR, GCNT1, GCNT2, GCNT3, GCNT4, GCNT7, GDAP1, GDE1, GDPD1, GDPD2, GDPD3, GDPD4, GDPD5, GET1, GFRAL, GFY, GGCX, GGT1, GGT3P, GGT5, GGT6, GGT7, GGTA1, GHITM, GHR, GHRHR, GHSR, GIMAP1, GIMAP5, GINM1, GIPR, GJA1, GJA10, GJA3, GJA4, GJA5, GJA8, GJA9, GJB1, GJB2, GJB3, GJB4, GJB5, GJB6, GJB7, GJC1, GJC2, GJC3, GJD2
- GJD3, GJD4, GJE1, GK, GK2, GLCE, GLDN, GLG1, GLIPR1, GLIPR1L2, GLMP, GLP1R, GLP2R, GLRA1, GLRA2, GLRA3, GLRB, GLT6D1, GLT8D1, GLT8D2, GNPTAB, GNRHR, GNRHR2, GOLGA5, GOLGB1, GOLIM4, GOLM1, GOLM2, GOLT1A, GOLT1B, GOSR1, GOSR2, GP1BA, GP1BB, GP5, GP6, GP9, GPA33, GPAA1, GPAT2, GPAT3, GPAT4, GPBAR1, GPER1, GPM6A, GPM6B, GPNMB, GPR101, GPR107, GPR108
- GPR119, GPR12, GPR132, GPR135, GPR137, GPR137B, GPR137C, GPR139, GPR141, GPR142, GPR143, GPR146, GPR148, GPR149, GPR15, GPR150, GPR151, GPR152, GPR153, GPR155, GPR156, GPR157, GPR158, GPR160, GPR161, GPR162, GPR17, GPR171, GPR173, GPR174, GPR176, GPR179, GPR18, GPR180, GPR182, GPR183, GPR19, GPR20, GPR21, GPR22, GPR25, GPR26, GPR27, GPR3, GPR31, GPR32, GPR32P1, GPR33, GPR34, GPR35
- GPR37, GPR37L1, GPR39, GPR4, GPR42, GPR45, GPR50, GPR52, GPR55, GPR6, GPR61, GPR62, GPR63, GPR65, GPR68, GPR75, GPR78, GPR82, GPR83, GPR84, GPR85, GPR87, GPR88, GPR89A, GPR89B, GPRC5A, GPRC5B, GPRC5C, GPRC5D, GPRC6A, GPX8, GRAMD1A, GRAMD1B, GRAMD1C, GRAMD2A, GRAMD4, GREB1, GREB1L, GRIA1, GRIA2, GRIA3, GRIA4, GRID1, GRID2, GRIK1, GRIK2, GRIK3, GRIK4, GRIK5, GRIN1
- GRIN2A, GRIN2B, GRIN2C, GRIN2D, GRIN3A, GRIN3B, GRINA, GRM1, GRM2, GRM3, GRM4, GRM5, GRM6, GRM7, GRM8, GRPR, GSDMA, GSDMC, GSDME, GSG1, GSG1L, GSG1L2, GTSCR1, GUCY2C, GUCY2D, GUCY2F, GXYLT1, GXYLT2, GYPA, GYPB, GYPC, GYPE, HACD1, HACD2, HACD3, HACD4, HAS1, HAS2, HAS3, HAVCR1, HAVCR2, HCAR1, HCAR2, HCAR3, HCN1, HCN2, HCN3, HCN4, HCRTR1, HCRTR2
- HCST, HECTD4, HEG1, HEPACAM, HEPACAM2, HEPH, HEPHL1, HERPUD1, HERPUD2, HERVK, HFE, HGSNAT, HHAT, HHATL, HHLA2, HIDE1, HIGD1A, HIGD1B, HIGD1C, HIGD2A, HIGD2B, HILPDA, HLA-A, HLA-B, HLA-C, HLA-DMA, HLA-DMB, HLA-DOA, HLA-DOB, HLA-DPA1, HLA-DPB1, HLA-DQA1, HLA-DQA2, HLA-DQB1, HLA-DQB2, HLA-DRA, HLA-DRB1, HLA-DRB3, HLA-DRB4, HLA-DRB5, HLA-E, HLA-F, HLA-G, HLA-H, HM13, HMGCR, HMOX1, HMOX2, HPN, HRCT1
- HRH1, HRH2, HRH3, HRH4, HRK, HS2ST1, HS3ST2, HS3ST3A1, HS3ST3B1, HS3ST4, HS3ST5, HS3ST6, HS6ST1, HS6ST2, HS6ST3, HSD11B1, HSD17B12, HSD17B2, HSD17B7, HSD3B1, HSD3B2, HSD3B7, HTR1A, HTR1B, HTR1D, HTR1E, HTR1F, HTR2A, HTR2B, HTR2C, HTR3A, HTR3B, HTR3C, HTR3D, HTR3E, HTR4, HTR5A, HTR6, HTR7, HTRA2, HVCN1, HYAL4, ICAM1, ICAM2, ICAM3, ICAM4, ICAM5, ICMT, ICOS, ICOSLG
- IER3, IER3IP1, IFI27, IFI27L1, IFI27L2, IFI6, IFITM1, IFITM10, IFITM2, IFITM3, IFITM5, IFNAR1, IFNAR2, IFNGR1, IFNGR2, IFNLR1, IGDCC3, IGDCC4, IGF1R, IGF2R, IGFLR1, IGHA1, IGHA2, IGHD, IGHE, IGHG1, IGHG2, IGHG3, IGHG4, IGSF1, IGSF11, IGSF23, IGSF3, IGSF5, IGSF6, IGSF8, IGSF9, IGSF9B, IKBIP, IL10RA, IL10RB, IL11RA, IL12RB1, IL12RB2, IL13RA1, IL13RA2, IL15RA, IL17RA, IL17RB, IL17RC
- IL17RD, IL17RE, IL18R1, IL18RAP, IL1R1, IL1R2, IL1RAP, IL1RAPL1, IL1RAPL2, IL1RL1, IL1RL2, IL20RA, IL20RB, IL21R, IL22RA1, IL23R, IL27RA, IL2RA, IL2RB, IL2RG, IL31RA, IL3RA, IL4R, IL5RA, IL6R, IL6ST, IL7R, IL9R, ILDR1, ILDR2, ILVBL, IMMP2L, IMMT, IMPG2, INAFM1, INAFM2, INSIG1, INSIG2, INSR, INSRR, INTS1, INTS2, INTS5, IRAG1, IRAG2, ISLR2, ITFG1, ITGA1, ITGA10, ITGA11
- ITGA2, ITGA2B, ITGA3, ITGA4, ITGA5, ITGA6, ITGA7, ITGA8, ITGA9, ITGAD, ITGAE, ITGAL, ITGAM, ITGAV, ITGAX, ITGB1, ITGB2, ITGB3, ITGB4, ITGB5, ITGB6, ITGB7, ITGB8, ITM2A, ITM2B, ITM2C, ITPR1, ITPR2, ITPR3, ITPRIP, ITPRIPL1, ITPRIPL2, IYD, IZUMO1, IZUMO2, IZUMO3, JAG1, JAG2, JAGN1, JAM2, JAM3, JAML, JKAMP, JPH1, JPH2, JPH3, JPH4, JTB, KANTR, KASH5
- KCNA1, KCNA10, KCNA2, KCNA3, KCNA4, KCNA5, KCNA6, KCNA7, KCNB1, KCNB2, KCNC1, KCNC2, KCNC3, KCNC4, KCND1, KCND2, KCND3, KCNE1, KCNE2, KCNE3, KCNE4, KCNE5, KCNF1, KCNG1, KCNG2, KCNG3, KCNG4, KCNH1, KCNH2, KCNH3, KCNH4, KCNH5, KCNH6, KCNH7, KCNH8, KCNJ1, KCNJ10, KCNJ11, KCNJ12, KCNJ13, KCNJ14, KCNJ15, KCNJ16, KCNJ18, KCNJ2, KCNJ3, KCNJ4, KCNJ5, KCNJ6, KCNJ8
- KCNJ9, KCNK1, KCNK10, KCNK12, KCNK13, KCNK15, KCNK16, KCNK17, KCNK18, KCNK2, KCNK3, KCNK4, KCNK5, KCNK6, KCNK7, KCNK9, KCNMA1, KCNMB1, KCNMB2, KCNMB3, KCNMB4, KCNN1, KCNN2, KCNN3, KCNN4, KCNQ1, KCNQ2, KCNQ3, KCNQ4, KCNQ5, KCNS1, KCNS2, KCNS3, KCNT1, KCNT2, KCNU1, KCNV1, KCNV2, KCT2, KDELR1, KDELR2, KDELR3, KDSR, KEL, KHDC1, KIAA0040, KIAA0319, KIAA0319L, KIAA1549, KIAA1549L
- KIAA2013, KIDINS220, KIR2DL1, KIR2DL2, KIR2DL3, KIR2DL4, KIR2DL5A, KIR2DL5B, KIR2DS1, KIR2DS2, KIR2DS3, KIR2DS4, KIR2DS5, KIR3DL1, KIR3DL2, KIR3DL3, KIR3DS1, KIRREL1, KIRREL2, KIRREL3, KISS1R, KIT, KITLG, KL, KLB, KLHDC7A, KLRB1, KLRC1, KLRC2, KLRC3, KLRC4, KLRD1, KLRF1, KLRF2, KLRG1, KLRG2, KLRK1, KMO, KNCN, KREMEN1, KREMEN2, KRT10-AS1, KRTCAP2, KRTCAP3, KTN1, L1CAM, LAG3, LAIR1, LAMP1, LAMP2
- LAMP3, LAMP5, LAPTM4A, LAPTM4B, LAPTM5, LARGE1, LARGE2, LASP1NB, LAT, LAT2, LAX1, LAYN, LBR, LCLAT1, LCT, LCTL, LDAF1, LDLR, LDLRAD1, LDLRAD2, LDLRAD3, LDLRAD4, LEMD1, LEMD2, LEMD3, LEPR, LEPROT, LEPROTL1, LETM1, LETM2, LETMD1, LFNG, LGR4, LGR5, LGR6, LHCGR, LHFPL1, LHFPL2, LHFPL3, LHFPL4, LHFPL5, LHFPL6, LHFPL7, LIFR, LILRA1, LILRA2, LILRA4, LILRA5, LILRA6, LILRB1
- LILRB2, LILRB3, LILRB4, LILRB5, LIM2, LIME1, LINC00052, LINC00301, LINC00477, LINC00596, LINC00862, LINC02912, LINGO1, LINGO2, LINGO3, LINGO4, LMAN1, LMAN1L, LMAN2, LMAN2L, LMBR1, LMBR1L, LMBRD1, LMBRD2, LMF1, LMF2, LMTK2, LMTK3, LNPEP, LNPK, LPAR1, LPAR2, LPAR3, LPAR4, LPAR5, LPAR6, LPCAT1, LPCAT2, LPCAT3, LPCAT4, LPGAT1, LRAT, LRBA, LRCH4, LRFN1, LRFN2, LRFN3, LRFN4, LRFN5, LRIG1
- LRIG2, LRIG3, LRIT1, LRIT2, LRIT3, LRP1, LRP10, LRP11, LRP12, LRP1B, LRP2, LRP3, LRP4, LRP5, LRP6, LRP8, LRRC15, LRRC19, LRRC24, LRRC25, LRRC26, LRRC3, LRRC32, LRRC37A, LRRC37A2, LRRC37A3, LRRC37B, LRRC38, LRRC3B, LRRC3C, LRRC4, LRRC4B, LRRC4C, LRRC52, LRRC53, LRRC55, LRRC59, LRRC66, LRRC70, LRRC8A, LRRC8B, LRRC8C, LRRC8D, LRRC8E, LRRN1, LRRN2, LRRN3, LRRN4, LRRN4CL, LRRTM1
- LRRTM2, LRRTM3, LRRTM4, LRTM1, LRTM2, LSMEM1, LSMEM2, LSR, LST1, LTB, LTB4R, LTB4R2, LTBR, LTC4S, LTK, LVRN, LY6G6F, LY75, LY9, LYSET, LYSMD3, LYSMD4, LYVE1, M6PR, MACO1, MADCAM1, MAG, MAGT1, MAJIN, MAL, MAL2, MALL, MALRD1, MAMDC4, MAN1A1, MAN1A2, MAN1B1, MAN1C1, MAN2A1, MAN2A2, MANBAL, MANEA, MANEAL, MANSC1, MANSC4, MAOA, MAOB, MARCHF1, MARCHF11, MARCHF2
- MARCHF3, MARCHF4, MARCHF5, MARCHF6, MARCHF8, MARCHF9, MARCO, MARVELD1, MARVELD2, MARVELD3, MAS1, MAS1L, MAVS, MBOAT1, MBOAT2, MBOAT4, MBOAT7, MBTPS1, MBTPS2, MC1R, MC2R, MC3R, MC4R, MC5R, MCAM, MCEMP1, MCHR1, MCHR2, MCL1, MCOLN1, MCOLN2, MCOLN3, MCTP1, MCTP2, MCU, MCUB, MCUR1, MEGF10, MEGF11, MEGF8, MEGF9, MEP1A, MEP1B, MERTK, MEST, MET, METTL25B, MFAP3, MFAP3L, MFF
- MFN1, MFN2, MFNG, MFRP, MFSD1, MFSD10, MFSD11, MFSD12, MFSD13A, MFSD14A, MFSD14B, MFSD14CP, MFSD2A, MFSD2B, MFSD3, MFSD4A, MFSD4B, MFSD5, MFSD6, MFSD6L, MFSD8, MFSD9, MGAM, MGAM2, MGARP, MGAT1, MGAT2, MGAT3, MGAT4A, MGAT4B, MGAT4C, MGAT4D, MGAT5, MGAT5B, MGST1, MGST2, MGST3, MIA2, MIA3, MICA, MICB, MICOS10, MICOS13, MIEF1, MIEF2, MIGA1, MIGA2, MILR1, MINAR1, MINAR2
- MIP, MIR17HG, MISFA, MLANA, MLC1, MLEC, MLNR, MMD, MMD2, MME, MMEL1, MMGT1, MMP14, MMP15, MMP16, MMP23B, MMP24, MOG, MOGAT1, MOGAT2, MOGAT3, MOGS, MOSMO, MOSPD1, MOSPD2, MOSPD3, MOXD1, MPC1, MPC1L, MPC2, MPDU1, MPEG1, MPIG6B, MPL, MPPE1, MPV17, MPV17L, MPV17L2, MPZ, MPZL1, MPZL2, MPZL3, MR1, MRAP, MRAP2, MRC1, MRC2, MRGPRD, MRGPRE, MRGPRF
- MRGPRG, MRGPRX1, MRGPRX2, MRGPRX3, MRGPRX4, MRLN, MROH7, MRS2, MS4A1, MS4A10, MS4A12, MS4A13, MS4A14, MS4A15, MS4A18, MS4A2, MS4A3, MS4A4A, MS4A4E, MS4A5, MS4A6A, MS4A6E, MS4A7, MS4A8, MSLNL, MSMO1, MSR1, MST1R, MT-ATP6, MT-ATP8, MT-CO1, MT-CO2, MT-CO3, MT-CYB, MT-ND1, MT-ND2, MT-ND3, MT-ND4, MT-ND4L, MT-ND5, MT-ND6, MTARC1, MTCH1, MTCH2, MTCL3, MTDH, MTFP1, MTLN, MTNAP1, MTNR1A
- MTNR1B, MTX1, MUC1, MUC12, MUC13, MUC15, MUC16, MUC17, MUC21, MUC22, MUC3A, MUC3B, MUC4, MUCL3, MUL1, MUSK, MXRA7, MXRA8, MYADM, MYADML2, MYMK, MYMX, MYO9A, MYOF, MYORG, MYRF, MYRFL, NAALAD2, NAALADL1, NAALADL2, NAGPA, NALCN, NALF1, NALF2, NAT14, NAT8, NAT8B, NAT8L, NCAM1, NCAM2, NCEH1, NCKAP1, NCKAP1L, NCLN, NCMAP, NCR1, NCR2, NCR3, NCR3LG1, NCSTN
- NDC1, NDFIP1, NDFIP2, NDST1, NDST2, NDST3, NDST4, NDUFA1, NDUFA11, NDUFA13, NDUFA3, NDUFA4, NDUFB1, NDUFB11, NDUFB3, NDUFB4, NDUFB5, NDUFB6, NDUFB8, NDUFC1, NDUFC2, NDUFC2-KCTD14, NECTIN1, NECTIN2, NECTIN3, NECTIN4, NEMP1, NEMP2, NEO1, NETO1, NETO2, NFAM1, NFASC, NFE2L1, NFXL1, NGFR, NINJ1, NINJ2, NIPA1, NIPA2, NIPAL1, NIPAL2, NIPAL3, NIPAL4, NKAIN1, NKAIN2, NKAIN3, NKAIN4, NKG7, NKPD1
- NLGN1, NLGN2, NLGN3, NLGN4X, NLGN4Y, NMBR, NMUR1, NMUR2, NNT, NOC4L, NOMO1, NOMO2, NOMO3, NOTCH1, NOTCH2, NOTCH3, NOTCH4, NOX1, NOX3, NOX4, NOX5, NPBWR1, NPBWR2, NPC1, NPC1L1, NPDC1, NPFFR1, NPFFR2, NPHS1, NPIPB11, NPIPB12, NPIPB13, NPIPB3, NPIPB4, NPIPB5, NPR1, NPR2, NPR3, NPSR1, NPTN, NPTXR, NPY1R, NPY2R, NPY4R, NPY4R2, NPY5R, NPY6R, NRAC, NRCAM, NRG1
- NRG2, NRG3, NRG4, NRM, NRP1, NRP2, NRROS, NRSN1, NRSN2, NRXN1, NRXN2, NRXN3, NSDHL, NSG1, NSG2, NTRK1, NTRK2, NTRK3, NTSR1, NTSR2, NUP210, NUP210L, NUS1, NXPE2, NYNRIN, OCA2, OCLN, OCSTAMP, ODF4, ODR4, OGFOD3, OLR1, OMA1, OPA1, OPALIN, OPN1LW, OPN1MW, OPN1MW2, OPN1MW3, OPN1SW, OPN3, OPN4, OPN5, OPRD1, OPRK1, OPRL1, OPRM1, OR10A2, OR10A3, OR10A4